A biochemical reaction

[Equation]
ATP + L-Glutamate + Aniline <=> ADP + Orthophosphate + N5-Phenyl-L-glutamine

[Compounds]
- ATP (C00002, C10H16N5O13P3)
- ADP (C00008, C10H15N5O10P2)
- Orthophosphate (C00009, H3PO4)
- L-Glutamate (C00025, C5H9NO4)
- Aniline (C00292, C6H7N)
- N5-Phenyl-L-glutamine (C20843, C11H14N2O3)

[Substrate-product pairs]
- ATP / ADP (RC00002)
- L-Glutamate / N5-Phenyl-L-glutamine (RC00090)
- Aniline / N5-Phenyl-L-glutamine (RC00416)

This reaction is L-glutamate:aniline ligase (ADP-forming).
KEGG reaction R10772

[Enzymes]
- gamma-glutamylanilide synthase (EC 6.3.1.18)
